DSG2: innate immunity interactions
Curated in InnateDB. Organism: Homo sapiens.

ADRB2 physically associates with DSG2 (physical association). affinity chromatography technology, epithelial cell, embryonic kidney cell line, PMID 23798571